RHEA:38151: carbonyl sulfide hydrolase

Enzyme classification: EC 3.13.1.7, carbonyl sulfide hydrolase
Equation: carbonyl sulfide + H2O = hydrogen sulfide + CO2 + H(+)
Left side:
- carbonyl sulfide: CHEBI:16573; formula COS, charge 0; SMILES O=C=S
- H2O [water]: CHEBI:15377; formula H2O, charge 0; SMILES O
Right side:
- hydrogen sulfide [hydrosulfide]: CHEBI:29919; formula HS, charge -1; SMILES [SH-]
- CO2 [carbon dioxide]: CHEBI:16526; formula CO2, charge 0; SMILES O=C=O
- H(+) [hydron]: CHEBI:15378; formula H, charge 1; SMILES [H+]
Reaction SMILES (left to right): O=C=S.[H]O[H]>>[H][S-].O=C=O.[H+]
Status: approved, chemically balanced.
Cross-references: MetaCyc RXN-1901; KEGG R10535
Comment: RHEA:38151 part of RHEA:38143

Enzymes curated in Swiss-Prot (1 proteins, 1 organisms):
- Thiobacillus thioparus: cos, Carbonyl sulfide hydrolase (H1AAP2; physiological direction left-to-right; experimental; PMID:23406161, PMID:29199215)

Literature: PMID:22012399
